One subsystem of Staphylococcus aureus N315 (BioModels MODEL2007150001), a genome-scale metabolic model of Staphylococcus aureus: 1 reaction.
The model assigns no subsystems; reactions are grouped by the KEGG pathway of their KEGG reaction, so a group may be only a fragment of its pathway.

1. aryl-ester hydrolase, EC 3.1.1.2
   4-Hydroxyphenyl acetate + H2O ⇌ Hydroquinone + Acetate  (cytosol)

Subsystem: Bisphenol degradation